LINC02453 (Homo sapiens): relations recorded in Comparative Toxicogenomics Database

LINC02453 is affected by S-(1,2-dichlorovinyl)-L-cysteine [PMID 35811015]; sodium arsenite [PMID 29301061].